Organism: Homo sapiens
Type: enzyme
EC: 3.6.1.56, 3.6.1.-
Location: Cytoplasmic
General function: Involved in 8-oxo-7,8-dihydroguanosine triphosphate pyrophosphatase activity
Specific function: Antimutagenic. Acts as a sanitizing enzyme for oxidized nucleotide pools, thus suppressing cell dysfunction and death induced by oxidative stress. Hydrolyzes 8-oxo-dGTP, 8-oxo-dATP and 2-OH-dATP, thus preventing misincorporation of oxidized purine nucleoside triphosphates into DNA and subsequently preventing A:T to C:G and G:C to T:A transversions. Able to hydrolyze also the corresponding ribonucleotides, 2-OH-ATP, 8-oxo-GTP and 8-oxo-ATP.
Domains: NUDIX (PF00293)

Associated metabolites:
8-Oxo-dGTP; 8-Oxo-dGMP; Water; Pyrophosphate; 2-hydroxy-dATP; 2-hydroxy-dAMP

Gene Ontology:
Biological process: response to oxidative stress; DNA repair; DNA protection; dGTP catabolic process; ATP catabolic process
Cellular component: nucleus; mitochondrial matrix
Function: nucleoside-triphosphate diphosphatase activity; catalytic activity; 8-oxo-7,8-dihydroguanosine triphosphate pyrophosphatase activity; hydrolase activity, acting on acid anhydrides, in phosphorus-containing anhydrides; pyrophosphatase activity; hydrolase activity, acting on acid anhydrides; hydrolase activity
Molecular function: 8-oxo-7,8-dihydroguanosine triphosphate pyrophosphatase activity; 8-oxo-7,8-dihydrodeoxyguanosine triphosphate pyrophosphatase activity; ATP diphosphatase activity; metal ion binding; GTPase activity; snoRNA binding
Process: metabolic process; macromolecule metabolic process; cellular macromolecule metabolic process; dna metabolic process; dna repair

References:
PMID 15489334, PMID 12690205, PMID 12853948, PMID 8226881, PMID 7713500, PMID 9211940, PMID 10536140, PMID 10608900, PMID 15133035

Protein: 7,8-dihydro-8-oxoguanine triphosphatase (gene NUDT1, UniProt P36639, HMDBP02935, locus 7p22); also called 8-oxo-dGTPase, Nucleoside diphosphate-linked moiety X motif 1, Nudix motif 1, 2-hydroxy-dATP diphosphatase